MNXR130102: lactoylglutathione lyase

Reaction: Glutamylcysteine-methylglyoxal hemithioacetal = S-Lactoyl-glutamylcysteine
Not balanced or not checked.
Compounds:
- Glutamylcysteine-methylglyoxal hemithioacetal (MNXM167822; sabiorkM:25872)
- S-Lactoyl-glutamylcysteine (MNXM169067; sabiorkM:25871)
EC numbers: 4.4.1.5 (lactoylglutathione lyase)

The same reaction in each source database:
- SABIO-RK 10850: Glutamylcysteine-methylglyoxal hemithioacetal = S-Lactoyl-glutamylcysteine
